Hh-Wg-12May (GINsim logical model, repository ozlembahar/devo-logic)


Species
- Wg: levels 0-1
- Hh: levels 0-1
- Patched: symbol Ptc; levels 0-1. In the embryo, the distribution of Hh is regulated by the receptor Patched (Ptc).  In the absence of Hh binding, Ptc suppresses the function of Smoothened (Smo) (Taipale et al., 2002).  ﻿Although Ptc represses gsb expression in row 4 cells, this regulatory interaction is absent in row 5 cells and both genes are expressed.  ﻿Although Ptc represses gsbexpression in row 4 cells, this regulatory interaction is absent in row 5 cells and both genes are expressed (Fig. 4). The ability of cells in row 5 to express gsb, in spite of the presence of Ptc, enables these cells to assume row 5 rather than ro
- Smo: levels 0-1
- Pka: levels 0-1
- Ci: symbol Ci_act; levels 0-1. Cubitus interruptus (Ci) is the downstream transcription factor of Hh signalling (Hosono et al., 2003).  Ci exists in an activatory and an inhbitory forms.  Th node Ci here represents the activatory form. Hh signalling prmotes promotes the development of VM and FB via Ci (Azpiazu et al., 1996 ; Reichmann et al.,1998).
- wg: levels 0-1
- Ci: symbol Ci_rep; levels 0-1. Cubitus interruptus (Ci) is the downstream transcription factor of Hh signalling (Hosono et al., 2003).  Ci exists in an activatory and an inhbitory forms.  Th node Ci here represents the activatory form. Hh signalling prmotes promotes the development of VM and FB via Ci (Azpiazu et al., 1996 ; Reichmann et al.,1998).
- Fz: levels 0-1
- en: levels 0-1
- hh: levels 0-1
- Spitz: symbol Spi; levels 0-1; fixed. The primary DER activating ligand is SPI (Spitz). SPI is responsible for DER activation in most tissues.  SPI is produced as an inactive membrane precursor and is ubiquitously expressed. The active secreted form of Spitz is produced by tightly regulated cleavage of the membrane-bound precursor.Even when expressed at high levels, the precursor form is inactive. The spatial and temporal pattern of DER activation thus depends on the regulated processing of SPI. SPI precursor is normally retained in the endoplasmic reticulum, before trafficking from the endoplasmic reticulum to the Golgi compartme
- Aos: levels 0-1; fixed
- Epidermal growth factor receptor: symbol Egfr; levels 0-1. DER (Drosophila Epidermal growth factor Receptor homolog), has been shown to fulfill multiple roles during  development. In the embryo, it plays a role in the establishment of ventral ectodermal fates and differentiation of the midline glial cells (Raz and Shilo, 1991, 1992), Malpighian tubule development (Baumann and Skaer, 1993), germ-band retraction, and head development (Schejter and Shilo, 1989; Clifford and Schiipbach 1990).  During imaginal disc development, DER was shown to be essential for the proliferation of disc cells (Clifford and  Schfpbach, 1990), vein and bristle formation in t
- Rolled or MAPK, dpERK: symbol Rl; levels 0-1. Rolled (RL) is essential to the proper functioning of the RAS signalling pathway. After phosphorylation by  DSOR1 and translocation in the nucleus, RL phosphorylates PNT, enabling it to activate pathway target genes.   Cells with a loss of function in rolled, as expected, produce the same cell-death phenotype as seen in an EGF loss of function [43]
- Pointed: symbol Pnt; levels 0-1
- pGro: levels 0-1
- Gro: levels 0-1
- vnd: levels 0-1. ﻿We find that in vnd embryos, intermediate column markers are ectopically expressed in the ventral column. Ind is detected in both ventral and intermediate column neuroectoderm (Fig. 3B; Table 1) and neuroblasts (Fig. 3E; Table 1), although because some ventral neuroblasts do not form in vnd embryos, the intermediate column neu- roblasts often shift to a more ventral position (Fig. 3E). The intermediate column marker Huckebein is also de- tected in both the ventral and intermediate columns of row 3 neuroectoderm (Fig. 3H; Table 1) and neuroblasts (13% in the ventral column; n = 311 hemisegment
- ind: levels 0-1
- msh: levels 0-1. ﻿where the msh domain is patterned due to repression of dpp  ﻿Strong repression of ind in dorsal neuro- ectodermal cells near the epidermal source of Dpp relieves Ind-dependent repression ofmsh in adorsal-most stripe ofneuroectodermal cells. Con- sistent with these genetic findings, biochemical studies have identified SEs mediating BMP re- pression in cis-regulatory modules (CRMs) of the msh versus ind genes. Mad/Med/Shn complexes bind with higher affinity to an SE site in the ind CRM than to those in the msh CRM (37). This difference in binding affinities is relevant in vivo because replacing
- Glial_cells: levels 0-1
- Proneural: levels 0-1

Logical rules
- Wg: level 1 if wg; otherwise 0
   inputs: wg (activates)
- Hh: level 1 if hh; otherwise 0
   inputs: hh (activates)
- Patched: level 1 if not Hh and not en; otherwise 0
   inputs: en (inhibits), Hh (inhibits)
   PMID 12192414
- Smo: level 1 if not Ptc; otherwise 0
   inputs: Patched (inhibits)
- Pka: level 1 if not Smo; otherwise 0
   inputs: Smo (inhibits)
- Ci (Ci_act): level 1 if Smo; otherwise 0
   inputs: Smo (activates)
   PMID 8985186, PMID 9435291
- wg: level 1 if Ci_act and not Ci_rep; otherwise 0
   inputs: Ci (Ci_rep) (inhibits), Ci (Ci_act) (activates)
- Ci (Ci_rep): level 1 if Pka; otherwise 0
   inputs: Pka (activates)
   PMID 8985186, PMID 9435291
- Fz: level 1 if Wg; otherwise 0
   inputs: Wg (activates)
- en: level 1 if Fz; otherwise 0
   inputs: Fz (activates)
- hh: level 1 if en and not Ci_rep; otherwise 0
   inputs: Ci (Ci_rep) (inhibits), en (activates)
- Epidermal growth factor receptor: level 1 if Spi and not Aos; otherwise 0
   inputs: Spitz (activates), Aos (inhibits)
   PMID 2515109, PMID 1820687, PMID 1576953, PMID 18369317
- Rolled or MAPK, dpERK: level 1 if Egfr; otherwise 0
   inputs: Epidermal growth factor receptor (activates)
   PMID 16600911
- Pointed: level 1 if Rl; otherwise 0
   inputs: Rolled or MAPK, dpERK (activates)
- pGro: level 1 if Rl or pGro; otherwise 0
   inputs: Rolled or MAPK, dpERK (activates), pGro (activates)
- Gro: level 1 if not pGro; otherwise 0
   inputs: pGro (inhibits)
- vnd: level 1 if Pnt and not ind; otherwise 0
   inputs: ind (inhibits), Pointed (activates)
- ind: level 1 if not vnd and not Gro and en; otherwise 0
   inputs: en (activates), Gro (inhibits), vnd (inhibits)
- msh: level 1 if not vnd and not ind; otherwise 0
   inputs: ind (inhibits), vnd (inhibits)
- Glial_cells: level 1 if msh and (en or wg); otherwise 0
   inputs: en (activates), msh (activates), wg (activates)
- Proneural: level 1 if (vnd or ind or msh) and (wg or en); otherwise 0
   inputs: en (activates), ind (activates), msh (activates), vnd (activates), wg (activates)